Regulon: BglR regulon
Species: Bacillus amyloliquefaciens FZB42
Database: RegPrecise 3
Biological process: Beta-glucosides utilization
Effector: Beta-glucoside-6-phosphate
Regulator family: GntR/Others
Regulator locus tag: RBAM_019370
Regulog: BglR - Bacillales
Regulator type: Transcription factor
Regulation mode: repressor
Size: 2 genes in 2 operons
Method: comparative genomics reconstruction; positions are relative to the first gene's start codon

Regulated operons:
- bglA. Site: AATTATACCGGTACAATT at -146 (score 6.7). Genes: bglA (RBAM_019360): Aryl-phospho-beta-glucosidase (EC 3.2.1.86).
- bglR. Site: AATTGTACCGGTATAATT at -121 (score 6.7). Genes: bglR (RBAM_019370): Transcriptional regulator of beta-glucosidase, GntR family.
